DTTP biosynthesis in Streptococcus pneumoniae serotype 4 (strain ATCC BAA-334 / TIGR4)

Class: Pyrimidine metabolism

Member: Thymidylate synthase, gene thyA (SP_0669), UniProt P67049, EC 2.1.1.45
  dUMP + (6R)-5,10-methylene-5,6,7,8-tetrahydrofolate = 7,8-dihydrofolate + dTMP [RHEA:12104]
  Location: Cytoplasm
  Function: Catalyzes the reductive methylation of 2'-deoxyuridine-5'-monophosphate (dUMP) to 2'-deoxythymidine-5'-monophosphate (dTMP) while utilizing 5,10-methylenetetrahydrofolate (mTHF) as the methyl donor and reductant in the reaction, yielding dihydrofolate (DHF) as a by-product. This enzymatic reaction provides an intracellular de novo source of dTMP, an essential precursor for DNA biosynthesis.
  Evidence for the pathway: by sequence model
